Pathway: urea degradation
Organism: Burkholderia pseudomallei (strain 668)

Class: Nitrogen metabolism

Sub-pathway: CO(2) and NH(3) from urea (urease route)
Step 1 of 1: Urease subunit gamma, gene ureA (BURPS668_3074), UniProt A3NCL5, EC 3.5.1.5
  urea + 2 H2O + H(+) = hydrogencarbonate + 2 NH4(+) [RHEA:20557]
  Location: Cytoplasm
  Evidence for the pathway: by sequence model
Step 1 of 1: Urease subunit beta, gene ureB (BURPS668_3075), UniProt A3NCL6, EC 3.5.1.5
  urea + 2 H2O + H(+) = hydrogencarbonate + 2 NH4(+) [RHEA:20557]
  Location: Cytoplasm
  Evidence for the pathway: by sequence model
Step 1 of 1: Urease subunit alpha, gene ureC (BURPS668_3076), UniProt A3NCL7, EC 3.5.1.5
  urea + 2 H2O + H(+) = hydrogencarbonate + 2 NH4(+) [RHEA:20557]
  Cofactors: Ni cation
  Location: Cytoplasm
  Evidence for the pathway: by sequence model
